Adenosine Triphosphate
Sus scrofa, Comparative Toxicogenomics Database, MeSH D000255

Adenosine Triphosphate results in increased expression of protein:
- BCL2, TNF (PMID 17997382)

Adenosine Triphosphate results in increased activity of protein:
- CASP8 (PMID 17997382)

Adenosine Triphosphate affects the localization of protein:
- CYCS (PMID 17997382)

Adenosine Triphosphate results in decreased phosphorylation of protein:
- MYL9 (PMID 10942722)

Interactions in context:
- tetrakis(N-methyl-4-pyridiniumyl)porphine manganese(III) complex inhibits the reaction [Adenosine Triphosphate results in increased expression of BCL2 protein] (PMID 17997382)
- tetrakis(N-methyl-4-pyridiniumyl)porphine manganese(III) complex inhibits the reaction [Adenosine Triphosphate results in increased activity of CASP8 protein] (PMID 17997382)
- [Calcium co-treated with Phosphates co-treated with Adenosine Triphosphate] affects the localization of CYCS protein (PMID 16489745)
- tetrakis(N-methyl-4-pyridiniumyl)porphine manganese(III) complex inhibits the reaction [Adenosine Triphosphate affects the localization of CYCS protein] (PMID 17997382)
- 1,2-bis(2-aminophenoxy)ethane-N,N,N',N'-tetraacetic acid inhibits the reaction [Adenosine Triphosphate promotes the reaction [calyculin A results in increased phosphorylation of MYL9 protein]] (PMID 10942722)
- Adenosine Triphosphate promotes the reaction [calyculin A results in increased phosphorylation of MYL9 protein] (PMID 10942722)
- tetrakis(N-methyl-4-pyridiniumyl)porphine manganese(III) complex inhibits the reaction [Adenosine Triphosphate results in increased expression of TNF protein] (PMID 17997382)

Effects on cell and tissue processes:
- [deoxynivalenol affects ATP biosynthetic process] which results in decreased abundance of Adenosine Triphosphate, in Spleen, Lymphocytes, Cells, Cultured, Mitochondria (PMID 32302720)
- [Lipopolysaccharides affects ATP biosynthetic process] which results in decreased abundance of Adenosine Triphosphate, in Intestines, Epithelial Cells, Cell Line, Mitochondria (PMID 31669396)
- 3-(2,4-dichloro-5-methoxyphenyl)-2-sulfanyl-4(3H)-quinazolinone inhibits the reaction [[Diquat affects ATP metabolic process] which results in decreased abundance of Adenosine Triphosphate], in Intestines, Cell Line (PMID 38567716)
- [4-nonylphenol affects ATP metabolic process] which results in increased abundance of Adenosine Triphosphate, in Semen, Spermatozoa, Intracellular Space (PMID 38246476)
- [artenimol results in increased ATP metabolic process] which results in increased abundance of Adenosine Triphosphate, in Granulosa Cells (PMID 32721431)
- [Copper Sulfate affects ATP metabolic process] which results in decreased abundance of Adenosine Triphosphate, in Granulosa Cells, Cells, Cultured (PMID 39151877)
- [Diquat affects ATP metabolic process] which results in decreased abundance of Adenosine Triphosphate, in Intestines, Cell Line (PMID 38567716)
- [Ethylene Oxide affects ATP metabolic process] which results in decreased abundance of Adenosine Triphosphate, in Spermatozoa, Intracellular Space (PMID 39068997)
- [Lipopolysaccharides affects ATP metabolic process] which results in decreased abundance of Adenosine Triphosphate, in Oocytes, Mitochondria (PMID 36549457)
- MYD88 protein affects the reaction [[Paraquat affects ATP metabolic process] which results in decreased abundance of Adenosine Triphosphate], in Intestine, Small, Enterocytes, Cell Line (PMID 34811946)
- [oridonin affects ATP metabolic process] which results in decreased abundance of Adenosine Triphosphate, in Spermatozoa (PMID 38972361)
- [Paraquat affects ATP metabolic process] which results in decreased abundance of Adenosine Triphosphate, in Intestine, Small, Enterocytes, Cell Line (PMID 34811946)
- Quercetin inhibits the reaction [[Copper Sulfate affects ATP metabolic process] which results in decreased abundance of Adenosine Triphosphate], in Granulosa Cells, Cells, Cultured (PMID 39151877)
- Resveratrol inhibits the reaction [[Lipopolysaccharides affects ATP metabolic process] which results in decreased abundance of Adenosine Triphosphate], in Oocytes, Mitochondria (PMID 36549457)
- [deoxynivalenol affects regulation of cellular metabolic process] which results in decreased abundance of Adenosine Triphosphate, in Intestinal Mucosa, Cell Line (PMID 35307453)
- [deoxynivalenol affects regulation of glucose metabolic process] which results in decreased abundance of Adenosine Triphosphate, in Intestinal Mucosa, Cell Line (PMID 35307453)
